Isoflurane
Caenorhabditis elegans, Comparative Toxicogenomics Database, MeSH D007530

Isoflurane results in decreased expression of mRNA:
- Y62E10A.13 (PMID 30639121)

Interactions in context:
- EAT-16 gene mutant form results in decreased susceptibility to Isoflurane (PMID 11404329)
- EGL-10 gene mutant form results in decreased susceptibility to Isoflurane (PMID 11404329)
- GOA-1 gene mutant form results in decreased susceptibility to Isoflurane (PMID 11404329)
- UNC-13 protein results in increased susceptibility to Isoflurane (PMID 18043066)
- UNC-64 gene mutant form results in decreased susceptibility to Isoflurane (PMID 21945072)

Effects on cell and tissue processes:
- [Glycerylphosphorylcholine co-treated with Isoflurane] results in decreased chemosensory behavior (PMID 30639121)
- Isoflurane results in decreased chemosensory behavior (PMID 30639121)
- Serine inhibits the reaction [Isoflurane results in decreased chemosensory behavior] (PMID 30639121)
- [Glycerylphosphorylcholine co-treated with Isoflurane] results in decreased chemotaxis (PMID 30639121)
- Isoflurane results in decreased chemotaxis (PMID 30639121)
- Serine inhibits the reaction [Isoflurane results in decreased chemotaxis] (PMID 30639121)
